Pathway figure: This figure shows the role of NETs in AS and its related mechanisms
Paper: Neutrophil Extracellular Traps in Atherosclerosis: Research Progress. Zhonghong Shi, et al. Int J Mol Sci. 2025 Mar;26(5). PMC11900999, F3
Automatic matches of the figure's words to Homo sapiens gene names (unchecked): NLRP3, MPO, TFPI, VWF, TLR9, AN, HNF4A, H1-4

Caption: This figure shows the role of NETs in AS and its related mechanisms. Black upward arrow indicates the expression of this substance is upregulated; black arrow indicates the former promotes the upregulation of expression or cell behavior of the latter. The dark red arrow indicates the corresponding parts, which are the main components of NETs and promote the occurrence and development of AS. The diagram illustrates the role of each component of NETs in the development of atherosclerosis: (A). MPO can catalyse the formation of oxidised low-density lipoprotein, which promotes the transformation of macrophages into foam cells. It can also activate immune cells by forming MPO-DNA complexes, promote inflammatory responses, and promote the development of atherosclerosis. (B). NE promotes thrombosis by degrading TFPI, PKC and antithrombin. (C). mtDNA can directly activate the immune system, trigger inflammatory responses, and exacerbate AS by enhancing the inflammatory response and monocyte aggregation; (D). miRNAs can activate macrophages, upregulate TNF-α, and trigger the inflammatory response, and histone H4 has also been shown to upregulate the expression of some miRNAs, which in turn upregulates TF expression. It has been observed that miR-142-3p regulates macrophage function by downregulating PKCα, thereby affecting the production of inflammatory mediators. (E). Inflammasomes have been shown to promote the production of IL-1β by activating the CD36 receptor on the surface of macrophages, thereby causing an inflammatory response. Macrophages can activate Th17, resulting in increased IL-17 expression. (F). Histones H3/H4 bind to phospholipids on the surface of platelets, activating platelets and promoting thrombosis. In addition, they can also activate TLRs and trigger an inflammatory response. (G). Immune cell infiltration and platelet activation caused by atherosclerosis also promote the NETosis process. Abbreviations: AS (atherosclerosis), NETs (neutrophil extracellular traps), MPO (myeloperoxidase), NE (neutrophil elastase), PKC (protein kinase C), LDL (low-density lipoprotein), oxLDL (oxidised low-density lipoprotein), ROS (reactive oxygen species), PS (phosphatidylserine), TFPI (tissue factor pathway inhibitor), VWF (von Willebrand factor), TLRs (Toll-Like Receptor), TF (tissue factor), mtDNA (mitochondrial DNA), NLRP3 (NLR Family Pyrin Domain Containing 3), miRNAs (MicroRNAs), TNF-α (Tumour Necrosis Factor-alpha), Th17 (T Helper 17), CD36 (Cluster of Differentiation 36)
